Survival pathways activated by the binding of NGF to TrkA
Programmed cell death during neuronal development: the sympathetic neuron model. M Kristiansen, et al. Cell Death Differ. 2014 Jul;21(7):1025-1035. PMC4207485, Figure 4

Survival pathways activated by the binding of NGF to TrkA. The binding of NGF to its receptor TrkA can activate the PI3K-Akt signalling pathway, which can inhibit apoptosis and promote cell survival. The binding of NGF to TrkA triggers the activation of the small GTP-binding protein Ras. The subsequent activation of Akt through PI3K can inhibit apoptosis by phosphorylating, and therefore inactivating, proapoptotic proteins such as the BH3-only protein Bad and the transcription factor FOXO. The binding of NGF to its receptor TrkA can also activate the Raf-MEK-ERK signalling pathway. This pathway promotes survival by inhibiting the expression of Bim, and by activating Rsk, which phosphorylates and activates the transcription factor CREB, which can activate the transcription of the bcl-2 gene
